IL-17A on osteoclasts
Interleukin-17A Interweaves the Skeletal and Immune Systems. Mengjia Tang, et al. Front Immunol. 2020;11:625034. PMC7890031, F1

Effects of IL-17A on osteoclasts. ① IL-17A is produced by multiple lymphocytes including Treg cells, IL-17+ CD8+ T cells (Tc17 cells), γδ T cells, invariant natural killer T (iNK cells), and Th17 cells. Myeloid cells including macrophages/monocytes, neutrophils and mast cells can also secrete IL-17A. Th17 cells are the main source of IL-17A. ② Low concentrations of IL-17A promote osteoclastogenesis through the RANKL-JNK signaling pathway and reduces the apoptosis of osteoclasts through the RANKL-Beclin1-autophagy-TRAF3 pathway. IL-17A increases the expression of c-Fms in osteoclast precursors to promote proliferation and differentiation. IL-17A increases the number of RANK+ osteoclast precursors to influence subsequent RANKL-dependent osteoclastogenesis. ③ High concentration of IL-17A (5–50 ng/ml) inhibits osteoclastogenesis through the RANKL-JNK signaling pathway and promotes the apoptosis of osteoclasts through the RANKL-Beclin1-autophagy-TRAF3 pathway. However, a higher concentration of IL-17A (100 ng/ml) increases the number of RANK+ osteoclast precursors and induces polynuclear osteoclast formation. ④ IL-17A acts on osteoclast-supporting cells including mesenchymal stem cells, osteoblasts and osteocytes to produce various cytokines and molecules to regulate osteoclastogenesis indirectly.

Automatic matches of the figure's words to Homo sapiens gene names (unchecked): TRAF3, TNF, NOS2
